Reaction: 2 H(+) + 2 17alpha-hydroxyprogesterone + O2 + 2 NADPH = 2 NADP(+) + 2 androst-4-ene-3,17-dione + 2 acetaldehyde + 2 H2O
Mass and charge balanced.
Compounds:
- H(+) (MNXM1; mnx:PROTON), H, charge 1, SMILES [H+]
- 17alpha-hydroxyprogesterone (MNXM730450; chebi:17252), C21H30O3, charge 0, SMILES CC(=O)[C@@]1(O)CC[C@H]2[C@@H]3CCC4=CC(=O)CC[C@]4(C)[C@H]3CC[C@@]21C
- O2 (MNXM735438; chebi:15379), O2, charge 0, SMILES O=O
- NADPH (MNXM738702; chebi:57783), C21H26N7O17P3, charge -4, SMILES NC(=O)C1=CN([C@@H]2O[C@H](COP(=O)([O-])OP(=O)([O-])OC[C@H]3O[C@@H](N4C=NC5=C4N=CN=C5N)[C@H](OP(=O)([O-])[O-])[C@@H]3O)[C@@H](O)[C@H]2O)C=CC1
- NADP(+) (MNXM5; chebi:58349), C21H25N7O17P3, charge -3, SMILES NC(=O)C1=CC=C[N+]([C@@H]2O[C@H](COP(=O)([O-])OP(=O)([O-])OC[C@H]3O[C@@H](N4C=NC5=C4N=CN=C5N)[C@H](OP(=O)([O-])[O-])[C@@H]3O)[C@@H](O)[C@H]2O)=C1
- androst-4-ene-3,17-dione (MNXM730402; chebi:16422), C19H26O2, charge 0, SMILES C[C@]12CCC(=O)C=C1CC[C@@H]1[C@@H]2CC[C@]2(C)C(=O)CC[C@@H]12
- acetaldehyde (MNXM75; chebi:15343), C2H4O, charge 0, SMILES CC=O
- H2O (WATER; mnx:WATER), H2O, charge 0, SMILES [H]O[H]

The same reaction in each source database:
- BiGG: H2O H2O + Nicotinamide adenine dinucleotide phosphate + Acetaldehyde + Androst-4-ene-3,17-dione = H+ + Nicotinamide adenine dinucleotide phosphate - reduced + 0.5 O2 O2 + 17alpha-Hydroxyprogesterone

Names: Cytochrome P450 17A1
EC numbers: 1.14.99.9 (Transferred entry: 1.14.14.19)
Source identifiers: BiGG P45017A4r
MetaNetX MNXR102257
